Automatic matches of the figure's words to Homo sapiens gene names (unchecked): GPNMB, AXL, CX3CR1, SRC, IGF1, DANCR, ZIC2, H19, MTOR, ICAM1, LINC00628

Caption: The PI3K/Akt signaling pathway converges to facilitate the progression OS. Most factors directly activate PI3K/Akt signaling pathway to promote the migration and invasion of OS. For example, overexpression of Fibulin-4, Fractalkine/CX3CR1, ZIC2, LINC0096, and lncRNA H19 promote the osteosarcoma metastasis through the activation of PI3K/Akt signal pathway. Meanwhile, GPNMB and DANCR/miR-33a-5p activate the PI3K/Akt pathway by promoting the expression of IGF-1 and AX, respectively. TSSC3 inhibits the phosphorylation of Src to activate the PI3K/Akt signaling pathway. Conversely, overexpression of LINC00628 inhibits the phosphorylation of PI3K and Akt. The solid lines refer to protein molecules and the dotted lines refer to non-coding RNAs in this figure. Black arrows show the promotion of molecules, while red dots show the inhibition of molecules.
Paper: Bone Microenvironment and Osteosarcoma Metastasis. Chaofei Yang, et al. Int J Mol Sci. 2020 Oct;21(19):6985. PMC7582690, F2
Pathway figure: PI3K/Akt signaling pathway converges to facilitate the progression OS
